Relations of Homo sapiens CEP85L in Comparative Toxicogenomics Database, through Pathway Commons
Pathway Commons computed the links between genes from records about chemicals. Many just mean that two genes share a chemical or a treatment in the cited papers.

CEP85L has its expression controlled by NOG [PMID 27188386].
CEP85L is affected by (-)-demecolcine [PMID 23649840]; 17beta-estradiol [PMID 31614463]; 2-palmitoylglycerol [PMID 37199045]; Aflatoxin B2 alpha [PMID 30157460]; Resveratrol [PMID 23557933]; aflatoxin B1 [PMID 27153756]; all-trans-retinoic acid [PMID 21934132]; aristolochic acid A [PMID 33212167]; belinostat [PMID 26272509, 27188386]; benzo[a]pyrene [PMID 21871943, 27901495, 30157460, 32234424]; benzo[a]pyrene diol epoxide I [PMID 19150397]; benzo[e]pyrene [PMID 30157460]; bisphenol A [PMID 31601247]; cadmium atom [PMID 35301059]; camptothecin [PMID 30720231]; cisplatin [PMID 27392435]; crocidolite asbestos [PMID 29279043, 29523930]; dorsomorphin [PMID 27188386]; entinostat [PMID 26272509, 27188386]; ethyl methanesulfonate [PMID 23649840]; formaldehyde [PMID 20655997, 23649840]; fulvestrant [PMID 31601247]; mercury dibromide [PMID 26272509, 27188386]; methapyrilene [PMID 30157460]; methyl methanesulfonate [PMID 23649840].
CEP85L is affected by methylmercury chloride [PMID 23179753, 26272509, 27188386, 28001369]; p-chloromercuribenzoic acid [PMID 26272509, 27188386]; panobinostat [PMID 26272509, 27188386]; paracetamol [PMID 21420995, 33387578]; phenylmercury acetate [PMID 26272509, 27188386]; sunitinib [PMID 31533062]; trichostatin A [PMID 26272509, 27188386]; urethane [PMID 28818685]; valproic acid [PMID 23179753, 24383497, 26272509, 27188386]; vorinostat [PMID 27188386].